Nanvuranlat hydrochloride hydrate (JAN)
KEGG drug D12443

## Properties
- Formula: C23H19Cl2N3O4. HCl. H2O
- Exact mass: 525.0625
- Mol weight: 526.79

## Efficacy
- Antineoplastic, L-type amino acid transporter inhibitor

## Targets
- SLC7A5 (LAT1)

## Pathways of the targets
- mTOR signaling pathway (hsa04150)
- Central carbon metabolism in cancer (hsa05230)

## Classification
- Target-based classification of drugs > Transporters > Solute carrier family > SLC7 > SLC7A5 (LAT1)

## Cross-references
- CAS: 2417321-16-3
- PubChem: 497620856
